Mir205 (MGI:MGI:2676880)
Organism: Mus musculus
Type: Gene Ontology causal activity model

Annotated activities:
- Mir205 acts causally upstream of or within negative regulation of osteoblast differentiation [direct assay: PMID 21628588]
- Mir205 acts causally upstream of or within positive regulation of epithelial cell proliferation [direct assay: PMID 20103531]
- Mir205 acts causally upstream of or within positive regulation of stem cell proliferation [mutant phenotype: PMID 23974039]
- Mir205 acts causally upstream of or within sensory perception of sound [expression pattern: PMID 23646144]
- Mir205 acts causally upstream of or within epithelial cell morphogenesis [direct assay: PMID 20103531]
- Mir205 acts causally upstream of or within response to bacterium [expression pattern: PMID 24205035]
- Mir205 acts causally upstream of or within regulation of gene expression [direct assay: PMID 20103531]
- Mir205 acts causally upstream of or within negative regulation of gene expression [direct assay: PMID 21628588]
- Mir205 acts causally upstream of or within positive regulation of phosphatidylinositol 3-kinase/protein kinase B signal transduction [mutant phenotype: PMID 23974039]
- Mir205 acts causally upstream of or within cellular response to leukemia inhibitory factor [expression pattern: PMID 20439489]
- Mir205 acts causally upstream of or within miRNA-mediated post-transcriptional gene silencing (occurs in somatic stem cell; occurs in hair follicle; input Inpp4b; input Inppl1; input Frk; input Phlda3) [mutant phenotype: PMID 23974039]
- Mir205 acts causally upstream of or within regulation of cell size [direct assay: PMID 20103531]
- Mir205 acts causally upstream of or within cellular response to lipopolysaccharide [direct assay: PMID 18762567]